A human gene variant entry

Variations
  mutations; OmimVar: 601194

Networks
  TLR signaling (nt06517)

Diseases
  Leprosy (H00344)

The variant described above: TLR1 mutation
KEGG variant 7096v1, Homo sapiens
Type: Loss of function
Gene: TLR1  toll-like receptor 1 precursor

References
  Misch EA et al. Human TLR1 deficiency is associated with impaired mycobacterial signaling and protection from leprosy reversal reaction. PLoS Negl Trop Dis 2:e231 (2008) doi:10.1371/journal.pntd.0000231
  Mazini PS et al. Gene Association with Leprosy: A Review of Published Data. Front Immunol 6:658 (2015) doi:10.3389/fimmu.2015.00658
